Reaction catalysed:
- (2E)-geranyl diphosphate = (2S,4R)-bornyl diphosphate
Rhea reactions: (2E)-geranyl diphosphate = (2S,4R)-bornyl diphosphate (RHEA:18209)
Cofactors recorded on its proteins: Mg(2+) (1)
Pathways recorded on its proteins:
- Terpene metabolism; (R)-camphor biosynthesis (1)

Swiss-Prot proteins (1 in 1 organisms):
- Salvia officinalis (Sage): O81192

This is EC 5.5.1.8, (+)-bornyl diphosphate synthase.
Other names: bornyl pyrophosphate synthase; bornyl pyrophosphate synthetase; geranyl-diphosphate cyclase
Class: Isomerases (EC 5.-.-.-) > Intramolecular lyases (EC 5.5.-.-) > Intramolecular lyases (EC 5.5.1.-)
Comments:
- The enzyme from Salvia officinalis (sage) can also use (3R)-linalyl diphosphate or more slowly neryl diphosphate in vitro.
- The reaction proceeds via isomeration of geranyl diphosphate to (3R)-linalyl diphosphate.
- The oxygen and phosphorus originally linked to C-1 of geranyl diphosphate end up linked to C-2 of (+)-bornyl diphosphate. cf. EC 5.5.1.22.
